Drug group: Ifenprodil
KEGG drug group DG00292

Class:
Cardiovascular agent
DG01466  Adrenergic receptor antagonist
DG01465  alpha-Adrenergic receptor antagonist
DG01457  alpha1-Adrenergic receptor antagonist
Neuropsychiatric agent
DG01498  NMDA receptor antagonist

Members:
D08064  Ifenprodil (INN)
D01445  Ifenprodil tartrate (JP18)  <JP>

Comment:
ATC code: C04AX28
